Pathway: S-adenosyl-L-methionine biosynthesis
Organism: Rhodopseudomonas palustris (strain BisB18)

Class: Amino-acid biosynthesis

Sub-pathway: S-adenosyl-L-methionine from L-methionine
Step 1 of 1: S-adenosylmethionine synthase 1, gene metK1 (RPC_1177), UniProt Q21A46, EC 2.5.1.6
  L-methionine + ATP + H2O = S-adenosyl-L-methionine + phosphate + diphosphate [RHEA:21080]
  Cofactors: Mg(2+), K(+)
  Location: Cytoplasm
  Evidence for the pathway: by sequence model
Step 1 of 1: S-adenosylmethionine synthase 2, gene metK2 (RPC_4154), UniProt Q20YV7, EC 2.5.1.6
  L-methionine + ATP + H2O = S-adenosyl-L-methionine + phosphate + diphosphate [RHEA:21080]
  Cofactors: Mg(2+), K(+)
  Location: Cytoplasm
  Evidence for the pathway: by sequence model
